Compound: Levopimarinol
KEGG compound C11883
Also called: Abieta-8(14),12-dien-18-ol

## Properties
* Formula: C20H32O
* Exact mass: 288.2453
* Mol weight: 288.47

## Reactions
* Levopimaradiene <=> Levopimarinol (R06352, EC 1.14.13.-)
* Levopimarinol <=> Levopimarinal (R06355, EC 1.14.13.-)

## Pathways
* Diterpenoid biosynthesis (map00904)
* Biosynthesis of secondary metabolites (map01110)

## Classification
* Lipids > PR  Prenol lipids > PR01 Isoprenoids > PR0104 C20 isoprenoids (diterpenes) > PR010405 Abietane diterpenoids

## Cross-references
* CAS: 97640-46-5
* PubChem: 14045
* ChEBI: 52482
* LIPIDMAPS: LMPR0104050008
* NIKKAJI: J428.788F
